MNXR200285: reaction in the MetaNetX namespace

Reaction: UDP (MNXM1102128) + a flavanone 7-O-[alpha-L-rhamnosyl-(1->6)]-beta-D-glucoside (MNXM1560221) + H(+) (MNXM1) = UDP-beta-L-rhamnose (MNXM1104675) + flavanone 7-O-beta-D-glucoside (MNXM6134)
Mass and charge balanced.
Compounds:
- UDP (MNXM1102128; chebi:58223), C9H11N2O12P2, charge -3, SMILES O=C1C=CN([C@@H]2O[C@H](COP(=O)([O-])OP(=O)([O-])[O-])[C@@H](O)[C@H]2O)C(=O)N1
- a flavanone 7-O-[alpha-L-rhamnosyl-(1->6)]-beta-D-glucoside (MNXM1560221; metacycM:Flavanone-7-O-rutinoside), C27H32O12, charge 0, SMILES C[C@@H]1O[C@@H](OC[C@H]2O[C@@H](OC3=CC=C4C(=O)CC(C5=CC=CC=C5)OC4=C3)[C@H](O)[C@@H](O)[C@@H]2O)[C@H](O)[C@H](O)[C@H]1O
- H(+) (MNXM1; mnx:PROTON), H, charge 1, SMILES [H+]
- UDP-beta-L-rhamnose (MNXM1104675; chebi:83836), C15H22N2O16P2, charge -2, SMILES C[C@@H]1O[C@H](OP(=O)([O-])OP(=O)([O-])OC[C@H]2O[C@@H](N3C=CC(=O)NC3=O)[C@H](O)[C@@H]2O)[C@H](O)[C@H](O)[C@H]1O
- flavanone 7-O-beta-D-glucoside (MNXM6134; chebi:27590), C21H22O8, charge 0, SMILES O=C1CC(C2=CC=CC=C2)OC2=C1C=CC(O[C@@H]1O[C@H](CO)[C@@H](O)[C@H](O)[C@H]1O)=C2
EC numbers: 2.4.1.M88

The same reaction in each source database:
- MetaCyc RXN-23783: UDP-beta-L-rhamnose + a flavanone-7-O-beta-D-glucoside => a flavanone 7-O-[alpha-L-rhamnosyl-(1->6)]-beta-D-glucoside + UDP + H+
